Organism: Homo sapiens

Subunits:
E3 ubiquitin-protein ligase Itchy homolog (ITCH, UniProt Q96J02), EC 6.3.2.-. Acts as an E3 ubiquitin-protein ligase which accepts ubiquitin from an E2 ubiquitin-conjugating enzyme in the form of a thioester and then directly transfers the ubiquitin to targeted substrates. It catalyzes 'Lys-29'-, 'Lys-48'- and 'Lys-63'-linked ubiquitin conjugation. It is involved in the control of inflammatory signaling pathways. Is an essential component of a ubiquitin-editing protein complex, comprising also TNFAIP3, TAX1BP1 and RNF11, that ensures the transient nature of inflammatory signaling pathways. Promotes the association of the complex after TNF stimulation. Once the complex is formed, TNFAIP3 deubiquitinates 'Lys-63' polyubiquitin chains on RIPK1 and catalyzes the formation of 'Lys-48'-polyubiquitin chains. This leads to RIPK1 proteasomal degradation and consequently termination of the TNF- or LPS-mediated activation of NFKB1. Ubiquitinates RIPK2 by 'Lys-63'-linked conjugation and influences NOD2-dependent signal transduction pathways. Regulates the transcriptional activity of several transcription factors, and probably plays an important role in the regulation of immune response. Ubiquitinates NFE2 by 'Lys-63' linkages and is implicated in the control of the development of hematopoietic lineages. Critical regulator of T-helper (TH2) cytokine development through its ability to induce JUNB ubiquitination and degradation (By similarity). Ubiquitinates SNX9. Ubiquitinates CXCR4 and HGS/HRS and regulates sorting of CXCR4 to the degradative pathway. It is involved in the negative regulation of MAVS-dependent cellular antiviral responses. Ubiquitinates MAVS through 'Lys-48'-linked conjugation resulting in MAVS proteasomal degradation. Involved in the regulation of apoptosis and reactive oxygen species levels through the ubiquitination and proteasomal degradation of TXNIP. Mediates the antiapoptotic activity of epidermal growth factor through the ubiquitination and proteasomal degradation of p15 BID. Targets DTX1 for lysosomal degradation and controls NOTCH1 degradation, in the absence of ligand, through 'Lys-29'-linked polyubiquitination.
Probable ubiquitin carboxyl-terminal hydrolase FAF-X (USP9X, UniProt Q93008), EC 3.4.19.12. Deubiquitinase involved both in the processing of ubiquitin precursors and of ubiquitinated proteins. May therefore play an important role regulatory role at the level of protein turnover by preventing degradation of proteins through the removal of conjugated ubiquitin. Essential component of TGF-beta/BMP signaling cascade. Regulates chromosome alignment and segregation in mitosis by regulating the localization of BIRC5/survivin to mitotic centromeres. Specifically hydrolyzes both 'Lys-29'- and 'Lys-33'-linked polyubiquitins chains. Specifically deubiquitinates monoubiquitinated SMAD4, opposing the activity of E3 ubiquitin-protein ligase TRIM33

Enzyme or complex: ITCH-FAM/USP9x complex